Possible Homo sapiens genes, matched automatically to the figure's text: SLC7A5, SLC1A5, SLC6A14, SLC7A11, SLC38A1, EGLN1, KRAS, HULC, HOTAIR, MTOR, MYC, GPT2, GOT2, SIRT4, IDH2, FOXO3, GLUL, PPAT, EGFR

Caption: Targeting glutamine metabolic reprogramming in cancers. Glutamine and its involvement in glutaminolysis are critical in the metabolic network regulating cancer growth. To suppress cancer growth. strategies include using glutamine mimetics to target transporters and metabolic pathways like glutaminolysis, lipid synthesis, and autophagy. Enzymes involved in glutamine catabolism (GLS1, GLUD1. GDH1, and GOT2/GPT) and regulators of glutamine transport (KRAS. HIFO, mTOR) are targeted to inhibit glutamine breakdown and transport. Inhibiting glutamine synthesis from glutamine (by GLUL) reduces glutamine anabolism and nucleotide synthesis. EGFR and Akt/PI3K are targeted to inhibit mTOR. Tumor suppressor genes Myc and p53, which regulate glutamine metabolism and transport, are potential targets. miRNA mimics and anti‐miRs can inhibit circular RNAs that activate GLUD1. Glutamine‐driven oxidative phosphorylation, supporting ATP production, is inhibited by IASCS‐010759
Paper: Glutamine Metabolism: Molecular Regulation, Biological Functions, and Diseases. Mudasir A. Kumar, et al. MedComm (2020). 2025 Jul;6(7). PMC12188105, F4
Pathway figure: Targeting glutamine metabolic reprogramming in cancers
